Disease: Obliterative bronchiolitis
KEGG disease H01873
Also called: Bronchiolitis obliterans
Category: Respiratory system disease

Obliterative bronchiolitis (OB), also known as bronchiolitis obliterans, is a rare but serious condition resulting in progressive and irreversible airway obstruction. This disease is the result of injury to the respiratory and terminal bronchioles from a wide variety of potential causes. Although the pathogenesis of OB remains poorly understood, it seems clear that a multifaceted process of inflammation and resultant fibrotic transition occurs, resulting in airflow limitation and development of disease. Although OB has been described in all age groups, the frequency of underlying causes and potential prognoses are different for children and adults. For example, OB in children is most often seen following a severe lower-respiratory-tract infection, usually of adenovirus, whereas OB in adults is more commonly associated with occupational inhalation injuries, hypersensitivity pneumonitis, and autoimmune disorders. In lung transplant recipients, bronchiolitis obliterans syndrome is the major cause of death after the first year of transplantation and is a form of allograft rejection. There is no uniformly accepted treatment protocol for patients with OB. Many patients are tried on corticosteroids or other immunosuppressants based on anecdotal evidence of improvement. However, these medications have significant toxicity.

Drugs:
* Prednisolone sodium phosphate

Classification:
* Human diseases in ICD-11 classification > 12 Diseases of the respiratory system > Certain lower respiratory tract diseases > CA22  Chronic obstructive pulmonary disease
* Human diseases in ICD-11 classification > 12 Diseases of the respiratory system > Certain lower respiratory tract diseases > CA26  Chronic bronchiolitis

Comment:
* In the present manuscript, the following terminology is used: "bronchiolitis obliterans" (historically used for the histopathological lesions) to name the pathological feature of reduced lumen of the bronchioles, and "obliterative bronchiolitis" (OB) to name its functional counterpart with airflow obstruction.

Cross-references:
* ICD-11: CA26.0 CA22.1
* MeSH: D001989

References:
* Aguilar PR et al. Obliterative Bronchiolitis. Transplantation 100:272-83 (2016) doi:10.1097/TP.0000000000000892
* Devouassoux G et al. Characterisation of severe obliterative bronchiolitis in rheumatoid arthritis. Eur Respir J 33:1053-61 (2009) doi:10.1183/09031936.00091608
* Moonnumakal SP and Fan LL. Bronchiolitis obliterans in children. Curr Opin Pediatr 20:272-8 (2008) doi:10.1097/MOP.0b013e3282ff62e9
